MNXR120578: 1-acylglycerol-3-phosphate O-acyltransferase

Reaction: 1-hexadecanoyl-2-[(9Z)-hexadec-9-enoyl]-sn-glycero-3-phosphate + a soluble [acyl-carrier protein] = O-(S-9Z-hexadecenoylpantetheine-4'-phosphoryl)-L-serine residue + 1-hexadecanoyl-sn-glycero-3-phosphate
Mass and charge balanced.
EC numbers: 2.3.1.51 (1-acylglycerol-3-phosphate O-acyltransferase)

The same reaction in each source database:
- MetaCyc RXN-17012: a palmitoleoyl-[acp] + 1-palmitoyl-sn-glycerol 3-phosphate => 1-palmitoyl-2-palmitoleoyl-sn-glycerol 3-phosphate + a soluble [acyl-carrier protein]
